Pathway figure: Schematic model for the contribution of Them2 to hepatic insulin resistance due to GPAT1 overexpression
Paper: Thioesterase superfamily member 2 promotes hepatic insulin resistance in the setting of glycerol-3-phosphate acyltransferase 1–induced steatosis. Veronika Tillander, et al. J Biol Chem. 2019 Feb 8;294(6):2009-2020. PMC6369296, F5

Caption: Schematic model for the contribution of Them2 to hepatic insulin resistance due to GPAT1 overexpression. FFA are taken up from the plasma, produced by de novo lipogenesis, or released by lipolysis. These are converted to fatty acyl-CoAs by various ACSs within the hepatocyte. At the mitochondrial membrane, a fraction of acyl-CoA thioesters is hydrolyzed into FFA by the action of Them2. These FFA become substrates for the mitochondria-associated ACSL1, producing newly synthesized fatty acyl-CoAs that are available for fatty acid oxidation within the mitochondria upon CPT1-mediated uptake. Alternatively, acyl-CoAs may enter the glycerolipid synthetic pathways, which is determined by the activity of GPAT1. Following GPAT1 overexpression, as portrayed by red type, Them2 preferentially traffics a fraction of saturated FFA molecules derived from plasma into the glycerolipid synthetic pathway (red arrows), leading to the relative enrichment of DAG containing saturated fatty acids, which promote insulin resistance. Because hepatic steatosis is observed even in the absence of Them2, the majority of the fatty acid flux into the glycerolipid pathway occurs through a distinct metabolic pathway. LPA, lysophosphatidic acid; TCA, tricarboxylic acid; VLDL, very low density lipoprotein.
